Palmitates
Rattus norvegicus, Comparative Toxicogenomics Database, MeSH D010168

Palmitates results in increased expression of mRNA:
- Acadm, Cpt1a (PMID 21209018)
- Pparg, Ucp2 (PMID 16620699)
- Tnf (PMID 17471172)

Palmitates results in increased expression of protein:
- G6pc1, Pck2 (PMID 36627075)
- Ddit3 (PMID 21209018)
- Tnf (PMID 17471172)

Palmitates results in decreased phosphorylation of protein:
- Akt1, Foxo1, Gsk3b (PMID 36627075)

Palmitates results in increased expression of protein modified form:
- Casp3, Eif2s1, Parp1 (PMID 21209018)

Palmitates results in increased cleavage of protein:
- Casp3, Parp1 (PMID 21209018)

Palmitates results in decreased expression of mRNA:
- Adipoq (PMID 17471172)

Palmitates results in decreased expression of protein:
- Adipoq (PMID 17471172)

Palmitates results in increased activity of protein:
- Casp3 (PMID 15755911)

Palmitates results in increased phosphorylation of protein:
- Gys1 (PMID 36627075)

Interactions in context:
- T0901317 promotes the reaction [Palmitates results in increased expression of ACADM mRNA] (PMID 21209018)
- Acetylcysteine inhibits the reaction [Palmitates results in decreased expression of ADIPOQ mRNA] (PMID 17471172)
- Acetylcysteine inhibits the reaction [Palmitates results in decreased expression of ADIPOQ protein] (PMID 17471172)
- diphenyleneiodonium inhibits the reaction [Palmitates results in decreased expression of ADIPOQ mRNA] (PMID 17471172)
- diphenyleneiodonium inhibits the reaction [Palmitates results in decreased expression of ADIPOQ protein] (PMID 17471172)
- trans-sodium crocetinate inhibits the reaction [Palmitates results in decreased expression of ADIPOQ mRNA] (PMID 17471172)
- trans-sodium crocetinate inhibits the reaction [Palmitates results in decreased expression of ADIPOQ protein] (PMID 17471172)
- xanthosine inhibits the reaction [Palmitates results in decreased phosphorylation of AKT1 protein] (PMID 36627075)
- Corticosterone inhibits the reaction [Palmitates results in increased activity of CASP3 protein] (PMID 15755911)
- GPAM protein affects the reaction [Palmitates results in increased cleavage of CASP3 protein] (PMID 21209018)
- GPAM protein affects the reaction [T0901317 inhibits the reaction [Palmitates results in increased cleavage of CASP3 protein]] (PMID 21209018)
- GW 3965 inhibits the reaction [Palmitates results in increased cleavage of CASP3 protein] (PMID 21209018)
- Progesterone inhibits the reaction [Palmitates results in increased activity of CASP3 protein] (PMID 20726854)
- SREBF1 protein affects the reaction [Palmitates results in increased cleavage of CASP3 protein] (PMID 21209018)
- SREBF1 protein affects the reaction [T0901317 inhibits the reaction [Palmitates results in increased cleavage of CASP3 protein]] (PMID 21209018)
- T0901317 inhibits the reaction [Palmitates results in increased cleavage of CASP3 protein] (PMID 21209018)
- CPT1A protein affects the susceptibility to Palmitates (PMID 21209018)
- [etomoxir results in decreased activity of CPT1A protein] which results in increased susceptibility to Palmitates (PMID 21209018)
- T0901317 promotes the reaction [Palmitates results in increased expression of CPT1A mRNA] (PMID 21209018)
- T0901317 inhibits the reaction [Palmitates results in increased expression of DDIT3 protein] (PMID 21209018)
- T0901317 inhibits the reaction [Palmitates results in increased expression of EIF2S1 protein modified form] (PMID 21209018)
- [Palmitates co-treated with T0901317] results in increased expression of FASN mRNA (PMID 21209018)
- xanthosine inhibits the reaction [Palmitates results in decreased phosphorylation of FOXO1 protein] (PMID 36627075)
- Tribulus extract inhibits the reaction [Palmitates results in increased expression of G6PC1 protein] (PMID 36627075)
- xanthosine inhibits the reaction [Palmitates results in increased expression of G6PC1 protein] (PMID 36627075)
- GPAM protein affects the reaction [[Palmitates co-treated with T0901317] results in increased abundance of Triglycerides] (PMID 21209018)
- GPAM protein affects the reaction [Palmitates results in increased abundance of Triglycerides] (PMID 21209018)
- GPAM protein affects the susceptibility to Palmitates (PMID 21209018)
- xanthosine inhibits the reaction [Palmitates results in decreased phosphorylation of GSK3B protein] (PMID 36627075)
- xanthosine inhibits the reaction [Palmitates results in increased phosphorylation of GYS1 protein] (PMID 36627075)
- GW 3965 inhibits the reaction [Palmitates results in increased cleavage of PARP1 protein] (PMID 21209018)
- SREBF1 protein affects the reaction [Palmitates results in increased cleavage of PARP1 protein] (PMID 21209018)
- T0901317 inhibits the reaction [Palmitates results in increased cleavage of PARP1 protein] (PMID 21209018)
- Tribulus extract inhibits the reaction [Palmitates results in increased expression of PCK2 protein] (PMID 36627075)
- xanthosine inhibits the reaction [Palmitates results in increased expression of PCK2 protein] (PMID 36627075)
- [Bezafibrate binds to and results in increased activity of PPARA protein] which results in decreased susceptibility to Palmitates (PMID 21209018)
- Rosiglitazone inhibits the reaction [Palmitates results in increased expression of PPARG mRNA] (PMID 16620699)
- [Palmitates co-treated with T0901317] results in increased expression of SREBF1 mRNA (PMID 21209018)
- SREBF1 protein affects the reaction [Palmitates results in increased abundance of Triglycerides] (PMID 21209018)
- SREBF1 protein affects the susceptibility to Palmitates (PMID 21209018)
- Acetylcysteine inhibits the reaction [Palmitates results in increased expression of TNF mRNA] (PMID 17471172)
- Acetylcysteine inhibits the reaction [Palmitates results in increased expression of TNF protein] (PMID 17471172)
- diphenyleneiodonium inhibits the reaction [Palmitates results in increased expression of TNF mRNA] (PMID 17471172)
- diphenyleneiodonium inhibits the reaction [Palmitates results in increased expression of TNF protein] (PMID 17471172)
- trans-sodium crocetinate inhibits the reaction [Palmitates results in increased expression of TNF mRNA] (PMID 17471172)
- trans-sodium crocetinate inhibits the reaction [Palmitates results in increased expression of TNF protein] (PMID 17471172)
- Rosiglitazone inhibits the reaction [Palmitates results in increased expression of UCP2 mRNA] (PMID 16620699)

Effects on cell and tissue processes:
- Palmitates affects glucose import, in Hepatocytes, Cell Line (PMID 36627075)
- [Palmitates affects glucose import] which results in decreased uptake of Glucose, in Hepatocytes, Cell Line (PMID 36627075)
- [Palmitates co-treated with Tribulus extract] affects glucose import, in Hepatocytes, Cell Line (PMID 36627075)
- xanthosine inhibits the reaction [[Palmitates affects glucose import] which results in decreased uptake of Glucose], in Hepatocytes, Cell Line (PMID 36627075)
- Palmitates affects glucose metabolic process, in Hepatocytes, Cell Line (PMID 36627075)
- [Palmitates affects glucose metabolic process] which results in decreased metabolism of Glucose, in Hepatocytes, Cell Line (PMID 36627075)
- [Palmitates co-treated with Tribulus extract] affects glucose metabolic process, in Hepatocytes, Cell Line (PMID 36627075)
- xanthosine inhibits the reaction [[Palmitates affects glucose metabolic process] which results in decreased metabolism of Glucose], in Hepatocytes, Cell Line (PMID 36627075)
- Palmitates affects glycogen metabolic process, in Hepatocytes, Cell Line (PMID 36627075)
- [Palmitates affects glycogen metabolic process] which results in decreased abundance of Glycogen, in Hepatocytes, Cell Line (PMID 36627075)
- xanthosine inhibits the reaction [[Palmitates affects glycogen metabolic process] which results in decreased abundance of Glycogen], in Hepatocytes, Cell Line (PMID 36627075)
- chicoric acid inhibits the reaction [Palmitates results in increased reactive oxygen species biosynthetic process], in Muscle, Skeletal, Myoblasts, Cell Line (PMID 24244361)
- Palmitates results in increased reactive oxygen species biosynthetic process, in Muscle, Skeletal, Myoblasts, Cell Line (PMID 24244361)
